Text mining of the figure suggests these Homo sapiens genes: IGF1, IGF2, IGF1R, IGF2R, MTOR

Caption: Proposed mechanism for RPG in regulating the uterine involution in post-natal dairy cows. The effect of RPG addition was mediated by both IGFs and mTOR/AKT signaling pathways. RPG addition might promote IGF1 and IGF2 binding to their respective receptors and enhance IGF-independent actions of IGFBPs, thereby activating the mTOR/AKT signaling pathway and accelerating the endometrial proliferation and repair. Each ligand displayed a specific binding affinity for the receptors: continuous arrows indicate high affinity, while dotted arrows and a red “X” indicates low affinity. The black dashed arrows are currently unknown.
Paper: Rumen-Protected Glucose Stimulates the Insulin-Like Growth Factor System and mTOR/AKT Pathway in the Endometrium of Early Postpartum Dairy Cows. Yan Wang, et al. Animals (Basel). 2020 Feb;10(2):357. PMC7071121, F6
Pathway figure: Proposed mechanism for RPG in regulating the uterine involution in post-natal dairy cows
